Operon: dctA
Organism: Escherichia coli K-12 MG1655
Source: RegulonDB 14.5
Location: 3682161-3683447, reverse strand
Promoter sequences: the transcription start is the capital letter

Genes in order:
1. dctA (b3528): C4 dicarboxylate/orotate:H+ symporter

Transcription units:
- dctA, from promoter dctAp (sigma70), start -51 from dctA, sequence ttgtttcaattatgatccaggtacatttctgtgatgttgtctgggtgttattttaaggccGcaggtaccccataaccttac; activated by DcuR-P, CRP-cyclic-AMP; repressed by ArcA-phosphorylated. Strong evidence, PMID 10482502.
